Possible Homo sapiens genes, matched automatically to the figure's text: CD36, ACSS2, FASN, ACLY

Caption: The fatty acid metabolic pathway and its key inhibitors. Fatty acids are synthesized from acetyl‐CoA, which also serves as a substrate for histone acetylation, influencing tumor growth and T‐cell function. Both ACC and FASN are frequently upregulated in various cancer types, with FASN recognized as a promising therapeutic target. Additionally, CD36, a fatty acid translocase, has emerged as a therapeutic target, and neutralizing antibodies against CD36 have been shown to reduce tumor growth and metastasis
Paper: The Landscape of Cancer Metabolism as a Therapeutic Target. Kenji Ohshima, et al. Pathol Int. 2025 Jun 24;75(8). PMC12379188, F7
Pathway figure: Fatty acid metabolic pathway and its key inhibitors
